MNXR198644: reaction in the MetaNetX namespace

Reaction: 2 oxidized [2Fe-2S]-[ferredoxin] (MNXM1089881) + (5R)-albaflavenol (MNXM733100) + H2O (WATER) = 2 reduced [2Fe-2S]-[ferredoxin] (MNXM1089882) + (+)-epi-isozizaene (MNXM727899) + O2 (MNXM735438)
Not balanced or not checked.

The same reaction in each source database:
- Rhea 25984: (+)-epi-isozizaene + 2 reduced [2Fe-2S]-[ferredoxin] + O2 + 2 H(+) = (5R)-albaflavenol + 2 oxidized [2Fe-2S]-[ferredoxin] + H2O
